Biosynthesis of bacillibactin in Bacillus velezensis FZB42

Organism: Bacillus velezensis FZB42 (NCBI taxon 326423)
Biosynthetic class: NRPS, Type I
Locus: CP000560.1, positions 3021250-3032970. Evidence linking the locus to the compound: Knock-out studies
Annotation: completeness complete, quality questionable.

Deletion of the complete FZB42 bacillibactin gene cluster covering genomic region 3021250-3032970 revealed that ability to produce bacillibactin has been lost completely. Construction of mutants devoid in bacillibactin production RS01 (delta bac) and RS06 (delta sfp, delta bac) has been described in PMID   19061923 

Compounds
- bacillibactin: C39H42N6O18, 882.2556 Da; SMILES C[C@@H]1[C@@H](C(=O)O[C@@H]([C@@H](C(=O)O[C@@H]([C@@H](C(=O)O1)NC(=O)CNC(=O)C2=C(C(=CC=C2)O)O)C)NC(=O)CNC(=O)C3=C(C(=CC=C3)O)O)C)NC(=O)CNC(=O)C4=C(C(=CC=C4)O)O; bioactivity: siderophore; database ids pubchem:125349

Assembly line
Module 0 on dhbE (NRPS type1): adenylation selecting 2,3-dihydroxybenzoic acid [Sequence-based prediction]
Module 1 on dhbF (NRPS type1): condensation (Starter) - adenylation selecting glycine [Sequence-based prediction]
Module 2 on dhbF (NRPS type1): condensation (LCL) - adenylation selecting threonine [Sequence-based prediction]

Genes, in cluster order
- dhbF (RBAM_029010, ABS75232.1): DhbF. predicted role: biosynthetic; domain order Condensation_Starter - AMP-binding - PCP - Condensation_LCL - AMP-binding - PCP - Thioesterase
- dhbB (RBAM_029020, ABS75233.1): DhbB. predicted role: biosynthetic, additional; domain order PP-binding; EC 3.3.2.1
- dhbE (RBAM_029030, ABS75234.1): DhbE. predicted role: biosynthetic, additional; domain order AMP-binding; EC 6.3.2.-
- dhbC (RBAM_029040, ABS75235.1): DhbC. predicted role: biosynthetic; domains EntC
- dhbA (RBAM_029050, ABS75236.1): DhbA. predicted role: biosynthetic; domain order PKS_KR; EC 1.3.1.28

References: PMID 18957859